Relations of Homo sapiens Protein L-isoaspartate methyl ester in HumanCyc, through Pathway Commons
The pairs below are inferred automatically from reactions and complexes. Any citations are for those, not for the pair itself.

Protein L-isoaspartate methyl ester is produced from S-adenosyl-L-methionine zwitterion.